Left side:
- N-(5Z,8Z,11Z,14Z)-eicosatetraenoyl-glycine [N-arachidonoylglycinate]: CHEBI:59002; formula C22H34NO3, charge -1; SMILES CCCCC/C=C\C/C=C\C/C=C\C/C=C\CCCC(=O)NCC(=O)[O-]
- H2O [water]: CHEBI:15377; formula H2O, charge 0; SMILES O
Right side:
- (5Z,8Z,11Z,14Z)-eicosatetraenoate [arachidonate]: CHEBI:32395; formula C20H31O2, charge -1; SMILES CCCCC/C=C\C/C=C\C/C=C\C/C=C\CCCC(=O)[O-]
- glycine [glycine zwitterion]: CHEBI:57305; formula C2H5NO2, charge 0; SMILES [NH3+]CC(=O)[O-]
Reaction SMILES (left to right): CCCCC/C=C\C/C=C\C/C=C\C/C=C\CCCC(=O)NCC(=O)[O-].[H]O[H]>>CCCCC/C=C\C/C=C\C/C=C\C/C=C\CCCC(=O)[O-].[NH3+]CC(=O)[O-]
Status: approved, chemically balanced.

Enzymes curated in Swiss-Prot (12 proteins, 9 organisms):
- Mus musculus (Mouse): Faah, Fatty-acid amide hydrolase 1 (O08914; physiological direction left-to-right; experimental; PMID:32271712); Pm20d1, N-fatty-acyl-amino acid synthase/hydrolase PM20D1 (Q8C165; physiological direction left-to-right and right-to-left; experimental; PMID:29967167, PMID:32271712, PMID:32402239)
- Bos taurus (Bovine): PM20D1, N-fatty-acyl-amino acid synthase/hydrolase PM20D1 (Q2T9M7; physiological direction left-to-right and right-to-left; by similarity)
- Caenorhabditis elegans: faah-1, Fatty acid amide hydrolase 1 (Q17449; physiological direction left-to-right; by similarity)
- Danio rerio (Zebrafish) (Brachydanio rerio): pm20d1.2, N-fatty-acyl-amino acid synthase/hydrolase PM20D1.2 (Q08BB2; physiological direction left-to-right and right-to-left; by similarity); pm20d1.1, N-fatty-acyl-amino acid synthase/hydrolase PM20D1.1 (Q32LT9; physiological direction left-to-right and right-to-left; by similarity)
- Gallus gallus (Chicken): PM20D1, N-fatty-acyl-amino acid synthase/hydrolase PM20D1 (Q5ZL18; physiological direction left-to-right and right-to-left; by similarity)
- Homo sapiens (Human): FAAH, Fatty-acid amide hydrolase 1 (O00519; physiological direction left-to-right; by similarity); PM20D1, N-fatty-acyl-amino acid synthase/hydrolase PM20D1 (Q6GTS8; physiological direction left-to-right and right-to-left; by similarity)
- Rattus norvegicus (Rat): Faah, Fatty-acid amide hydrolase 1 (P97612; physiological direction left-to-right; by similarity)
- Sus scrofa (Pig): FAAH, Fatty-acid amide hydrolase 1 (Q9TUI8; physiological direction left-to-right; by similarity)
- Xenopus tropicalis (Western clawed frog) (Silurana tropicalis): pm20d1, N-fatty-acyl-amino acid synthase/hydrolase PM20D1 (Q08BT9; physiological direction left-to-right and right-to-left; by similarity)

Literature: PMID:32271712, PMID:32402239, PMID:29967167

These participants make up RHEA:64108: N-(5Z,8Z,11Z,14Z)-eicosatetraenoyl-glycine + H2O = (5Z,8Z,11Z,14Z)-eicosatetraenoate + glycine
Gene Ontology function: GO:0004046 aminoacylase activity
Specific form of: an N-(fatty acyl)-glycine + H2O = a fatty acid + glycine (RHEA:49796)
